Organism: Bordetella pertussis (strain Tohama I / ATCC BAA-589 / NCTC 13251)

Sub-pathway: pyridoxal 5'-phosphate from pyridoxal
Step 1 of 1: Pyridoxine/pyridoxal/pyridoxamine kinase, gene pdxK (BP1321), UniProt Q7VYK4, EC 2.7.1.35
  pyridoxal + ATP = pyridoxal 5'-phosphate + ADP + H(+) [RHEA:10224]
  pyridoxine + ATP = pyridoxine 5'-phosphate + ADP + H(+) [RHEA:25108]
  pyridoxamine + ATP = pyridoxamine 5'-phosphate + ADP + H(+) [RHEA:25104]
  Cofactors: Mg(2+)
  Function: B6-vitamer kinase involved in the salvage pathway of pyridoxal 5'-phosphate (PLP). Catalyzes the phosphorylation of pyridoxine (PN), pyridoxal (PL), and pyridoxamine (PM), forming their respective 5'-phosphorylated esters, i.e. PNP, PLP and PMP.
  Evidence for the pathway: by sequence model

Sub-pathway: pyridoxamine 5'-phosphate from pyridoxamine
Step 1 of 1: Pyridoxine/pyridoxal/pyridoxamine kinase, gene pdxK (BP1321), UniProt Q7VYK4, EC 2.7.1.35
  pyridoxal + ATP = pyridoxal 5'-phosphate + ADP + H(+) [RHEA:10224]
  pyridoxine + ATP = pyridoxine 5'-phosphate + ADP + H(+) [RHEA:25108]
  pyridoxamine + ATP = pyridoxamine 5'-phosphate + ADP + H(+) [RHEA:25104]
  Cofactors: Mg(2+)
  Function: B6-vitamer kinase involved in the salvage pathway of pyridoxal 5'-phosphate (PLP). Catalyzes the phosphorylation of pyridoxine (PN), pyridoxal (PL), and pyridoxamine (PM), forming their respective 5'-phosphorylated esters, i.e. PNP, PLP and PMP.
  Evidence for the pathway: by sequence model

Sub-pathway: pyridoxal 5'-phosphate from pyridoxamine 5'-phosphate
Step 1 of 1: Pyridoxine/pyridoxamine 5'-phosphate oxidase, gene pdxH (BP3251), UniProt Q7VU72, EC 1.4.3.5
  pyridoxamine 5'-phosphate + O2 + H2O = pyridoxal 5'-phosphate + H2O2 + NH4(+) [RHEA:15817]
  pyridoxine 5'-phosphate + O2 = pyridoxal 5'-phosphate + H2O2 [RHEA:15149]
  Cofactors: FMN
  Evidence for the pathway: by sequence model

Sub-pathway: pyridoxine 5'-phosphate from pyridoxine
Step 1 of 1: Pyridoxine/pyridoxal/pyridoxamine kinase, gene pdxK (BP1321), UniProt Q7VYK4, EC 2.7.1.35
  pyridoxal + ATP = pyridoxal 5'-phosphate + ADP + H(+) [RHEA:10224]
  pyridoxine + ATP = pyridoxine 5'-phosphate + ADP + H(+) [RHEA:25108]
  pyridoxamine + ATP = pyridoxamine 5'-phosphate + ADP + H(+) [RHEA:25104]
  Cofactors: Mg(2+)
  Function: B6-vitamer kinase involved in the salvage pathway of pyridoxal 5'-phosphate (PLP). Catalyzes the phosphorylation of pyridoxine (PN), pyridoxal (PL), and pyridoxamine (PM), forming their respective 5'-phosphorylated esters, i.e. PNP, PLP and PMP.
  Evidence for the pathway: by sequence model

Sub-pathway: pyridoxal 5'-phosphate from pyridoxine 5'-phosphate
Step 1 of 1: Pyridoxine/pyridoxamine 5'-phosphate oxidase, gene pdxH (BP3251), UniProt Q7VU72, EC 1.4.3.5
  pyridoxamine 5'-phosphate + O2 + H2O = pyridoxal 5'-phosphate + H2O2 + NH4(+) [RHEA:15817]
  pyridoxine 5'-phosphate + O2 = pyridoxal 5'-phosphate + H2O2 [RHEA:15149]
  Cofactors: FMN
  Evidence for the pathway: by sequence model

Pathway: pyridoxal 5'-phosphate salvage (cofactor metabolism) in Bordetella pertussis (strain Tohama I / ATCC BAA-589 / NCTC 13251).
